MNXR99940: Beta-galactosidase, lysosomal

Reaction: Keratan sulfate II (core 2-linked), degradation product 2 + 2 H2O = 2 D-Galactose + Keratan sulfate II (core 2-linked), degradation product 3
Not balanced or not checked.

The same reaction in each source database:
- BiGG GALASE16ly (Beta-galactosidase, lysosomal): 2 D-Galactose + Keratan sulfate II (core 2-linked), degradation product 3 = 2 H2O H2O + Keratan sulfate II (core 2-linked), degradation product 2
